Relations of Homo sapiens DPAGT1 in Comparative Toxicogenomics Database, through Pathway Commons
Pathway Commons computed the links between genes from records about chemicals. Many just mean that two genes share a chemical or a treatment in the cited papers.

DPAGT1 has its expression controlled by INS [PMID 28628672].
DPAGT1 is affected by 2-methylcholine [PMID 21179406]; 3-isobutyl-1-methyl-7H-xanthine [PMID 28628672]; 4,4'-sulfonyldiphenol [PMID 28628672]; 5-aza-2'-deoxycytidine [PMID 23300844]; Arsenic Trioxide [PMID 22521957]; Bisphenol B [PMID 34186270]; CGP 52608 [PMID 28238834]; N(alpha)-methyl-L-tryptophan [PMID 31054353]; benzo[a]pyrene [PMID 27901495]; bisphenol A [PMID 28628672, 29275510]; cisplatin [PMID 23300844, 27392435]; cobalt dichloride [PMID 19320972, 19376846]; coumestrol [PMID 19167446]; cyclosporin A [PMID 20106945]; dexamethasone [PMID 28628672]; dicrotophos [PMID 28302478]; diuron [PMID 35967413]; doxorubicin [PMID 29803840]; ethanol [PMID 29432896]; ethyl methanesulfonate [PMID 23649840]; indometacin [PMID 28628672]; methyl methanesulfonate [PMID 23649840]; ochratoxin A [PMID 19287073]; perfluorononanoic acid [PMID 35266797]; sodium arsenite [PMID 25879800, 28589171, 29361514].
DPAGT1 is affected by temozolomide [PMID 31758290]; tunicamycin [PMID 22378314, 29453283]; valproic acid [PMID 23179753, 25979313, 27188386, 29154799].
DPAGT1 is in a complex with RORA.